Enzyme: ACVR1B (activin A receptor type 1B)
Species: Homo sapiens
Database: iPTMnet

Substrates (phosphorylation sites) (2):
- SMAD2 (SMAD family member 2): S464 (HPRD); S465 (HPRD); S467 (HPRD); PMID 9892009
- TDP2 (tyrosyl-DNA phosphodiesterase 2): T88 (neXtProt); T92 (neXtProt); T88 (SIGNOR); T92 (SIGNOR); T88 (UniProt); T92 (UniProt); PMID 18039968
